Equation: protoviolaceinate + NADH + 2 O2 + 2 H(+) = violacein + CO2 + NAD(+) + 2 H2O
Left side:
- protoviolaceinate: CHEBI:90898; formula C21H14N3O3, charge -1; SMILES O=C([O-])c1[nH]c(-c2c[nH]c3ccc(O)cc23)cc1-c1c[nH]c2ccccc12
- NADH [NADH(2−)]: CHEBI:57945; formula C21H27N7O14P2, charge -2; SMILES NC(=O)C1=CN([C@@H]2O[C@H](COP(=O)([O-])OP(=O)([O-])OC[C@H]3O[C@@H](n4cnc5c(N)ncnc54)[C@H](O)[C@@H]3O)[C@@H](O)[C@H]2O)C=CC1
- 2 x O2 [dioxygen]: CHEBI:15379; formula O2, charge 0; SMILES O=O
- 2 x H(+) [hydron]: CHEBI:15378; formula H, charge 1; SMILES [H+]
Right side:
- violacein: CHEBI:131914; formula C20H13N3O3, charge 0; SMILES O=C1NC(c2c[nH]c3ccc(O)cc23)=C/C1=C1\C(=O)Nc2ccccc21
- CO2 [carbon dioxide]: CHEBI:16526; formula CO2, charge 0; SMILES O=C=O
- NAD(+) [NAD(1−)]: CHEBI:57540; formula C21H26N7O14P2, charge -1; SMILES NC(=O)c1ccc[n+]([C@@H]2O[C@H](COP(=O)([O-])OP(=O)([O-])OC[C@H]3O[C@@H](n4cnc5c(N)ncnc54)[C@H](O)[C@@H]3O)[C@@H](O)[C@H]2O)c1
- 2 x H2O [water]: CHEBI:15377; formula H2O, charge 0; SMILES O
Reaction SMILES (left to right): O=C([O-])C1=C(C2=CNC3=C2C=CC=C3)C=C(C2=CNC3=C2C=C(O)C=C3)N1.NC(=O)C1=CN([C@@H]2O[C@H](COP(=O)([O-])OP(=O)([O-])OC[C@H]3O[C@@H](N4C=NC5=C4N=CN=C5N)[C@H](O)[C@@H]3O)[C@@H](O)[C@H]2O)C=CC1.O=O.O=O.[H+].[H+]>>O=C1NC(C2=CNC3=CC=C(O)C=C32)=C/C1=C1\C(=O)NC2=CC=CC=C21.O=C=O.NC(=O)C1=CC=C[N+]([C@@H]2O[C@H](COP(=O)([O-])OP(=O)([O-])OC[C@H]3O[C@@H](N4C=NC5=C4N=CN=C5N)[C@H](O)[C@@H]3O)[C@@H](O)[C@H]2O)=C1.[H]O[H].[H]O[H]
Status: approved, chemically balanced.

Literature: PMID:21779844, PMID:17176066, PMID:17925955

Enzyme classification: EC 1.14.13.224, violacein synthase
Comment: Multi-step reaction: RHEA:49652 and RHEA:49732.
Rhea entry RHEA:49720.
